TIMM8B (translocase of inner mitochondrial membrane 8 homolog B (yeast))
Signalling relations curated in SPIKE. Organism: Homo sapiens.

- Interacts with: TIMM13 (Y2H) [PMID 17145710, 17353931]